Organism: Homo sapiens

Regulation collected from pathway and interaction resources:
- CSNK2A1 (Casein kinase II subunit alpha) activates [this gene product] [HPRD, PhosphoNetworks, PhosphoSite, RLIMS-P, SIGNOR, iPTMnet, phosphoELM; PMID 15040786, 16094384, 17081983, 18088087, 18166671]
- EIF2AK2 (Interferon-induced, double-stranded RNA-activated protein kinase) acts on [this gene product] [HPRD, PhosphoPoint; PMID 11447118]
- ERBB3 (Receptor tyrosine-protein kinase erbB-3) acts on [this gene product] [HPRD, PhosphoPoint; PMID 10095121]
- Signalling regulators without a cited paper, each inhibits [this gene product]: CDKN1B, IFNG, IRF1, PIF1 [Wang]
- Signalling regulators without a cited paper, each activates [this gene product]: IL2, UBE3A [Wang]
- FOXP3 (Forkhead box protein P3) regulates transcription of [this gene product] [HTRIdb; PMID 20554955]
- Small molecules without a cited paper, each acts on [this gene product]: 448537 [CancerDrugsDB]
- Phosphorylation at Ser113 by CSNK2A1 [HPRD, KEA, PhosphoNetworks, PhosphoSite, RLIMS-P, SIGNOR, phosphoELM; PMID 15040786, 16094384, 17081983, 18088087]
- Phosphorylation at Ser118 by CSNK2A1 [HPRD, KEA, PhosphoSite, SIGNOR, phosphoELM; PMID 15040786, 17081983]
- Binding partners, no direction known: AHR [HINT, HPRD; PMID 11013261, 33961781, 11259606]; AIP [HINT, HPRD; PMID 11013261, 33961781, 11259606]; ARNT [HPRD, SPIKE; PMID 11879970, 11259606]; CASP3 [HINT, InnateDB; PMID 18723680, 19559631, 22451931]; CASP7 [HINT, InnateDB; PMID 18723680, 19559631, 22451931]; EGLN1 [ELM, HINT, LMPID; PMID 23413029, 33961781, 35271311]; GZMB [HINT, InnateDB; PMID 17283187, 19103589]; HSP90AB1 [BioGRID, DIP, HINT, IntAct, Lit-BM-17; PMID 17010336, 21183720, 10543959, 18285346, 33961781, 35271311, 21988832, 25036637]; NR3C1 [BioGRID, HINT, HPRD; PMID 10691735, 24949977, 33961781, 34937936, 35271311]; POLR3A [HINT, IntAct; PMID 33961781, 35271311, 25036637]; SMYD2 [HINT, IntAct, SPIKE; PMID 17353931, 33961781, 17145710]; TERT [HINT, HPRD, Wang; PMID 10197982, 11274138]; URI1 [HINT, IntAct; PMID 33961781, 35271311, 25036637]

Intercellular roles and location: intracellular, receptor

Target: PTGES3
Identifier: Q15185
Protein name: Prostaglandin E synthase 3